MNXR175354: ceramide cholinephosphotransferase

Reaction: CDP-choline + Ceramides = CMP + H(+) + Sphingomyelins
Mass and charge balanced.
Compounds:
- CDP-choline (MNXM1103046; chebi:58779), C14H25N4O11P2, charge -1, SMILES C[N+](C)(C)CCOP(=O)([O-])OP(=O)([O-])OC[C@H]1O[C@@H](N2C=CC(N)=NC2=O)[C@H](O)[C@@H]1O
- Ceramides (MNXM1106783; seedM:cpd26685), C4H7NO3*2, charge 0, SMILES [*]C(=O)N[C@@H](CO)[C@@H]([*])O
- CMP (MNXM1103302; chebi:60377), C9H12N3O8P, charge -2, SMILES NC1=NC(=O)N([C@@H]2O[C@H](COP(=O)([O-])[O-])[C@@H](O)[C@H]2O)C=C1
- H(+) (MNXM1; mnx:PROTON), H, charge 1, SMILES [H+]
- Sphingomyelins (MNXM682801; seedM:cpd28189), C9H19N2O6P*2, charge 0, SMILES [*]C(=O)N[C@@H](COP(=O)([O-])OCC[N+](C)(C)C)[C@@H]([*])O
EC numbers: 2.7.8.3 (ceramide cholinephosphotransferase)

The same reaction in each source database:
- ModelSEED rxn19283 (ceramide cholinephosphotransferase; CDP-choline:N-acylsphingosine cholinephosphotransferase; CERAMIDE-CHOLINEPHOSPHOTRANSFERASE-RXN.c; phosphorylcholine-ceramide transferase): CDPcholine + Ceramides = CMP + H+ + Sphingomyelins
